Curated chemical-gene interactions, Comparative Toxicogenomics Database
Organism: Chrysemys picta bellii

The compound results in increased activity of protein:
- GRIN1 (PMID 16139540)

Compound: calyculin A (MeSH C059041)
